Operon: ycgX
Species: Escherichia coli K-12 MG1655
Database: RegulonDB 14.5
Location: 1212703-1213107, reverse strand
Promoter sequences: the transcription start is the capital letter

Genes in order:
1. ycgX (b1161): DUF1398 domain-containing protein YcgX

Transcription units:
- ycgX; activated by Nac. Weak evidence.
